OptFlux repository model iCyn731: Glycolysis / Gluconeogenesis
Organism: an organism that the file does not name
18 reactions and 21 genes.
The model file names no subsystems; reactions are grouped by the subsystem or pathway that their identifiers have in BiGG, VMH, KEGG or MetaCyc, so a group may be only a fragment of its pathway.

- ATP + D-fructose-6-phosphate → H+ + ADP + D-fructose-1,6-bisphosphate in the cytosol. phosphofructokinase (EC 2.7.1.11), encoded by Cyan7425_2651.
- 2-Phospho-D-glycerate ⇌ H2O + Phosphoenolpyruvate in the cytosol. 2-Phospho-D-glycerate hydro-lyase (EC 4.2.1.11), encoded by Cyan7425_3486.
- H+ + ADP + Phosphoenolpyruvate → Pyruvate + ATP in the cytosol. ATP:pyruvate O2-phosphotransferase (EC 2.7.1.40), encoded by Cyan7425_1850 or Cyan7425_3905 or Cyan7425_1376.
- CO2 + 2-Hydroxyethyl-ThPP ⇌ Pyruvate + H+ + TPP in the cytosol. pyruvate:thiamin diphosphate acetaldehydetransferase (EC 1.2.4.1), encoded by Cyan7425_0984 and Cyan7425_5126.
- NADP + Ethanol ⇌ H+ + NADPH + Acetaldehyde in the cytosol. Ethanol:NADP+ oxidoreductase (EC 1.1.1.2), encoded by Cyan7425_3850 or Cyan7425_4034.
- H2O + NAD + Acetaldehyde → NADH + 2 H+ + Acetate in the cytosol. Acetaldehyde:NAD+ oxidoreductase (EC 1.2.1.3), encoded by Cyan7425_1966.
- ATP + Acetate + CoA → PPi + AMP + Acetyl-CoA in the cytosol. Acetate:CoA ligase (AMP-forming) (EC 6.2.1.1), encoded by Cyan7425_3887.
- Acetyl-CoA + Dihydrolipoamide ⇌ CoA + S-Acetyldihydrolipoamide in the cytosol. acetyl-CoA:enzyme N6-(dihydrolipoyl)lysine S-acetyltransferase (EC 2.3.1.12), encoded by Cyan7425_4977.
- H2O + NADP + Acetaldehyde → 2 H+ + NADPH + Acetate in the cytosol. Acetaldehyde:NADP+ oxidoreductase (EC 1.2.1.4), encoded by Cyan7425_1966.
- 2-Phospho-D-glycerate ⇌ 3-Phosphoglycerate in the cytosol. 2-Phospho-D-glycerate 2,3-phosphomutase (EC 5.4.2.1), encoded by Cyan7425_4040 or Cyan7425_1508.
- ATP + 3-Phosphoglycerate ⇌ ADP + 1,3-Bisphospho-D-glycerate in the cytosol. ATP:3-phospho-D-glycerate 1-phosphotransferase (EC 2.7.2.3), encoded by Cyan7425_0958.
- NADH + H+ + 1,3-Bisphospho-D-glycerate → NAD + Phosphate + Glyceraldehyde3-phosphate in the cytosol. D-Glyceraldehyde-3-phosphate:NAD+ oxidoreductase(phosphorylating) (EC 1.2.1.12), encoded by Cyan7425_0425.
- Glyceraldehyde3-phosphate ⇌ Glycerone-phosphate in the cytosol. D-Glyceraldehyde-3-phosphate ketol-isomerase (EC 5.3.1.1), encoded by Cyan7425_3369.
- H+ + NADPH + 1,3-Bisphospho-D-glycerate → Phosphate + NADP + Glyceraldehyde3-phosphate in the cytosol. D-Glyceraldehyde-3-phosphate:NADP+ oxidoreductase(phosphorylating) (EC 1.2.1.13), encoded by Cyan7425_0425.
- Lipoamide + 2-Hydroxyethyl-ThPP → TPP + S-Acetyldihydrolipoamide in the cytosol. 2-(alpha-Hydroxyethyl)thiamine diphosphate:lipoamide (EC 1.2.4.1), encoded by Cyan7425_0984 and Cyan7425_5126.
- 5 Phosphate + Glycogen → H2O + 5 Glucose-1-phosphate in the cytosol. glycogen phosphorylase (EC 2.4.1.1), encoded by Cyan7425_1244 or Cyan7425_3952.
- Glucose-1-phosphate ⇌ D-glucose-6-phosphate in the cytosol. alpha-D-Glucose 1-phosphate 1,6-phosphomutase (EC 5.4.2.2), encoded by Cyan7425_0424.
- Ethanol + Pyrroloquinoline-quinone → Acetaldehyde + PQQH2 in the cytosol. alcohol dehydrogenase, forward rxn (ethanol -> acetaldehyde) (EC 1.1.1.1), encoded by Cyan7425_4050.

Genes: Cyan7425_2651, Cyan7425_1850, Cyan7425_3905, Cyan7425_1376, Cyan7425_3486, Cyan7425_1966, Cyan7425_3850, Cyan7425_4034, Cyan7425_0424, Cyan7425_3369, Cyan7425_0425, Cyan7425_0958, Cyan7425_4040, Cyan7425_1508, Cyan7425_0984, Cyan7425_5126, Cyan7425_3887, Cyan7425_4977, Cyan7425_1244, Cyan7425_3952, Cyan7425_4050